EC 1.5.1.3: dihydrofolate reductase (BRENDA) (part 5 of 34)
Reaction: 5,6,7,8-tetrahydrofolate + NADP+ = 7,8-dihydrofolate + NADPH + H+

Substrates and products (continued):
- 7,8-dihydrofolate + NADPH -> 5,6,7,8-tetrahydrofolate + NADP+; Gallus gallus, Mus musculus, Pigeon, vertebrata, protozoa, Mammalia, Bacteria, Escherichia coli, Homo sapiens, Sus scrofa, Bos taurus, Crithidia fasciculata, Lacticaseibacillus casei, Enterococcus faecium, Cricetulus sp., Enterococcus faecium A, Salmonella enterica subsp. enterica serovar Typhimurium, Glycine max, Mycolicibacterium phlei, Leishmania tropica, Tetradesmus obliquus, Rattus norvegicus, Pneumocystis carinii, Haloferax volcanii, Trypanosoma brucei, Human gammaherpesvirus 8, Plasmodium vivax, Leishmania major, Thermotoga maritima, Plasmodium falciparum, Mycobacterium tuberculosis, Mycobacterium tuberculosis H37Rv, Moritella profunda, Staphylococcus aureus, Staphylococcus aureus CM.S2, Geobacillus stearothermophilus, Drosophila melanogaster, Halalkalibacterium halodurans, Halalkalibacterium halodurans C-125, Pneumocystis jirovecii [Kraut 1987, Freisheim 1984, Roth 1983, Morrison 1988, Dann 1972, Huennekens 1976, Gutteridge 1969, Oe 1983, Nixon 1968, D'Souza 1972, Dann 1976, Joyner 1984, Ratnam 1987, Reddy 1976, Al-Rubeai 1986, Meek 1985, Bachmann 1987, Jarabak 1971, Gupta 1977b, Smith 1979b, Kaufman 1966, Kaufman 1976, Rood 1980, Delves 1993, Ortenberg 2000]
- 7,8-dihydrofolate + NADPH -> 5,6,7,8-tetrahydrofolate + NADP+; further papers [Gamarro 1995, Shaw 1999, Cinquina 2000, Tahar 2001, Blecher 1993, Arrebola 1994, Wilquet 1998, Chitnumsub 2004, Zolli-Juran 2003, White 2004, Xu 2003, Sekiguchi 2005, Kim 2005, Navarro-Peran 2005, Affleck 2006, Redecke 2007, Ohmae 2005, Iwakura 2006, Japrung 2005, Cody 2005b, Fossati 2008]
- 7,8-dihydrofolate + NADPH -> 5,6,7,8-tetrahydrofolate + NADP+ (at pH 7 hydride transfer is at least partially rate limiting for temperatures below 50°C, at higher temperatures hydride transfer is faster than the steady state); Thermotoga maritima [Maglia 2003]
- 7,8-dihydrofolate + NADPH -> 5,6,7,8-tetrahydrofolate + NADP+ (bifunctional enzyme DHFR-thymidylate synthase); Leishmania major [Nare 1997]
- 7,8-dihydrofolate + NADPH -> 5,6,7,8-tetrahydrofolate + NADP+ (cannot use NADH as reducing agent); Escherichia coli [Giladi 2003]
- 7,8-dihydrofolate + NADPH -> 5,6,7,8-tetrahydrofolate + NADP+ (clear evidence against dihydrofolate substrate channeling in the bifunctional thymidylate synthase-dihydrofolate reductase); Cryptosporidium hominis [Atreya 2004]
- 7,8-dihydrofolate + NADPH -> 5,6,7,8-tetrahydrofolate + NADP+ (enzyme content of methotrexate-insensitive cell line VA2-B is 200fold higher than that of sensitive cell line HeLa BU-25 due to production of alternate enzyme type); Homo sapiens [Morandi 1981]
- 7,8-dihydrofolate + NADPH -> 5,6,7,8-tetrahydrofolate + NADP+ (enzyme plays important role in nucleotide biosynthesis); Cricetulus griseus [Fan 1997]
- 7,8-dihydrofolate + NADPH -> 5,6,7,8-tetrahydrofolate + NADP+ (equilibrium strongly favors tetrahydrofolate production); Bacteria, Escherichia coli, Lacticaseibacillus casei, Mammalia, Enterococcus faecium [Kraut 1987, Huennekens 1976]
- 7,8-dihydrofolate + NADPH -> 5,6,7,8-tetrahydrofolate + NADP+ (kinetic mechanism); Escherichia coli [Schnell 2004]
- 7,8-dihydrofolate + NADPH -> 5,6,7,8-tetrahydrofolate + NADP+ (strongly specific for); Drosophila melanogaster, Heliothis virescens [Walker 2000]
- 7,8-dihydrofolate + NADPH -> 5,6,7,8-tetrahydrofolate + NADP+ (water can serve as the Bronsted acid for the protonation of N5 of dihydrofolate during DHFR catalyzed reduction); Gallus gallus [Shrimpton 2003]
- 7,8-dihydrofolate + NADPH <=> 5,6,7,8-tetrahydrofolate + NADP+; Lacticaseibacillus casei, Bos taurus, Tetradesmus obliquus, Euglena gracilis, Pisum sativum, Zea mays, Nicotiana tabacum, Glycine max, Crithidia fasciculata, Datura inoxia, Daucus carota, Oryza sativa, Petunia x hybrida, Nicotiana plumbaginifolia, Leishmania tropica [Pastore 1974, Huennekens 1976, Gundersen 1972, Baumann 1975, Cella 1993]
- 7,8-dihydrofolate + NADPH <=> 5,6,7,8-tetrahydrofolate + NADP+ (at neutral pH the forward reaction is favored); Rattus norvegicus [Stanley 1971]
- 7,8-dihydrofolate + NADPH <=> 5,6,7,8-tetrahydrofolate + NADP+ (equilibrium constant: 320000000000); Saccharomyces cerevisiae [Nagelschmidt 1972]
- 7,8-dihydrofolate + NADPH <=> 5,6,7,8-tetrahydrofolate + NADP+ (equilibrium strongly favors tetrahydrofolate production); Bacteria, Escherichia coli, Lacticaseibacillus casei, Mammalia, Enterococcus faecalis, Enterococcus faecium, Rattus norvegicus [Kraut 1987, Huennekens 1976, Stanley 1971]
- 7,8-dihydrofolate + NADPH <=> 5,6,7,8-tetrahydrofolate + NADP+ (reverse reaction at only one tenth of forward reaction); Crithidia fasciculata [Iwai 1981]
- 7,8-dihydrofolate + NADPH => 5,6,7,8-tetrahydrofolate + NADP+; Mus musculus, Rattus norvegicus, Pigeon, Enterococcus faecalis, Enterococcus faecalis R / ATCC 8043, Lactobacillus leichmannii [Baker 1969, Blakley 1961, Fan 1980, Rao 2000]
- 8-methylpterin + NADPH -> 8-methyl-7,8-dihydropterin + NADP+ (product: subsequently reduced more slowly and incompletely to 8-methyl-5,6,7,8-tetrahydropterin); Gallus gallus, Homo sapiens, Bos taurus [Thibault 1989]
- D-erythro-7,8-neopterin + NADPH -> ? (low activity); Crithidia fasciculata [Oe 1983]
- D-threo-neopterin + NADPH -> ? (low activity); Crithidia fasciculata [Oe 1983]
- dihydrobiopterin + NADPH -> ? + NADP+ (10% of the activity with 7,8-dihydrofolate); Escherichia coli [Giladi 2003]
- dihydrofolate + NADPH + H+ -> tetrahydrofolate + NADP+; Homo sapiens, Escherichia coli, Streptococcus pneumoniae, Rattus norvegicus, Mycobacterium avium, Pneumocystis carinii, Toxoplasma gondii, Staphylococcus aureus, Shewanella violacea, Photobacterium profundum, Moritella yayanosii, Moritella japonica [Banjanac 2009, Chazarra 2010, Lee 2010, Gangjee 2010, Kao 2010, Murakami 2010]
- dihydrofolate + NADPH + H+ <=> tetrahydrofolate + NADP+; Mus musculus [Gangjee 2009a]
- dihydropteroate + NADPH -> ?; Crithidia fasciculata [Oe 1983]
- dihydrosarcinapterin + NADPH + H+ -> tetrahydrosarcinapterin + NADP+; Methylorubrum extorquens [Burton 2018]
- folate + NADPH -> 5,6,7,8-tetrahydrofolate + NADP+; Gallus gallus, Mus musculus, Sus scrofa, Bos taurus, Cricetulus sp., Enterococcus faecium, Enterococcus faecium A, Lacticaseibacillus casei, Homo sapiens [Huennekens 1976, Nixon 1968, Dann 1976, Jarabak 1971, Morandi 1981, Kaufman 1966, Kaufman 1976]
- folate + NADPH -> 5,6,7,8-tetrahydrofolate + NADP+ (activity only at acidic pH around 4.5); Sus scrofa [Smith 1979b]
- folate + NADPH -> 5,6,7,8-tetrahydrofolate + NADP+ (at a slow rate, reaction not catalyzed by all dihydrofolate reductases); Mammalia [Huennekens 1976]
- folate + NADPH -> 5,6,7,8-tetrahydrofolate + NADP+ (bifunctional enzyme DHFR-thymidylate synthase); Leishmania major [Nare 1997]
- folate + NADPH -> 5,6,7,8-tetrahydrofolate + NADP+ (no activity); Escherichia coli, Escherichia coli MB 1428 / B / ATCC 11303, Crithidia fasciculata, Strigomonas oncopelti, Pneumocystis carinii, Drosophila melanogaster, Heliothis virescens [Poe 1972, Gutteridge 1969, Oe 1983, Delves 1993, Walker 2000]
- folate + NADPH -> 5,6,7,8-tetrahydrofolate + NADP+ (slow rate); Mus musculus, Sus scrofa, Leishmania major [Fan 1980, Smith 1979b, Nare 1997]
- L-erythro-neopterin + NADPH -> ?; Crithidia fasciculata [Oe 1983]
- L-threo-7,8-dihydroneopterin + NADPH -> ? (low activity); Crithidia fasciculata [Oe 1983]
- L-threo-neopterin + NADPH -> ?; Crithidia fasciculata [Oe 1983]
- pterin + NADPH -> 7,8-dihydropterin + NADP+ (low activity); Crithidia fasciculata [Oe 1983]
- xanthopterin + NADPH -> ? (low activity); Crithidia fasciculata [Oe 1983]

Cofactors:
- 3-acetylpyridine adenine nucleotide; Escherichia coli [Stone 1988]
- NADH; Lacticaseibacillus casei, Mycobacterium tuberculosis [Dann 1976, Czekster 2011]
- NADH (NADPH 16fold more active than NADH); Cricetulus sp. [Nakamura 1972]
- NADH (NADPH oxidized 5.1-times more rapidly than NADH); Escherichia coli [Poe 1972]
- NADH (chicken liver: at neutral pH specific for NADPH and 7,8-dihydrofolate, at acid pH: NADH + 7,8-dihydrofolate and folate + NADPH); Gallus gallus [Kaufman 1966]
- NADH (low activity); Homo sapiens [Jarabak 1971]
- NADH (not); Crithidia fasciculata, Strigomonas oncopelti, Enterococcus faecalis [Gutteridge 1969, Oe 1983, Iwai 1981, Blakley 1961]
- NADP+; Geobacillus stearothermophilus, Bos taurus, Halalkalibacterium halodurans, Escherichia coli, Pneumocystis jirovecii, Mus musculus, Plasmodium falciparum, Homo sapiens, Pneumocystis carinii, Klebsiella pneumoniae, Toxoplasma gondii, Enterococcus faecalis, Trypanosoma cruzi, Leishmania braziliensis, Leishmania panamensis, Cryptosporidium hominis, Rattus norvegicus, Trypanosoma brucei, Brugia malayi [Kim 2005, Navarro-Peran 2005, Redecke 2007, Iwakura 2006, Cody 2005b, Divya 2007, Gangjee 2009a, Adane 2009, Adane 2008, Cody 2015, Cody 2013, Lamb 2014, Sharma 2013, Bourne 2014, Osorio 2013, Kumar 2014, Srinivasan 2015a, Srinivasan 2015b, Hughes 2015, Gibson 2016, Lim 2014, Liu 2014, Perez-Abraham 2016, Wang 2016]
- NADP+ (binding site analysis, overview); Schistosoma mansoni [Serrao 2017]
- NADPH; Bacteria, Mus musculus, Homo sapiens, Pigeon, vertebrata, Gallus gallus, Bos taurus, Sus scrofa, Lacticaseibacillus casei, Crithidia fasciculata, Escherichia coli, Streptococcus pneumoniae, Enterococcus faecium, Tequatrovirus T4, Mammalia, Rattus norvegicus, Plasmodium falciparum, Enterococcus faecalis, Cricetulus sp., Salmonella enterica subsp. enterica serovar Typhimurium, Glycine max, Burkholderia cepacia, Drosophila melanogaster, Neisseria gonorrhoeae, Mycolicibacterium phlei, Tetradesmus obliquus, Pneumocystis carinii, Lactobacillus leichmannii, Trypanosoma brucei, Human gammaherpesvirus 8, Plasmodium vivax, Haloferax volcanii, Leishmania major, Thermotoga maritima, Moritella profunda, Staphylococcus aureus, Geobacillus stearothermophilus, Halalkalibacterium halodurans, Pneumocystis jirovecii, Stenotrophomonas maltophilia, Babesia gibsoni, Toxoplasma gondii, Bacillus anthracis, [Candida] glabrata, Mycobacterium tuberculosis, Mycobacterium avium, Candida albicans, Bombyx mori, Schistosoma mansoni, Klebsiella pneumoniae, Trypanosoma cruzi, Leishmania braziliensis, Leishmania panamensis, Trypanosoma brucei brucei [Kraut 1987, Freisheim 1984, Hamlin 1990, Roth 1983, Baker 1969, Morrison 1988, Frieden 1990, Dann 1972, Roth 1986, Reyes 1986, Then 1979, Huennekens 1976, Stone 1988, Oe 1983, Ferone 1980, Iwai 1981, Sirotnak 1971, Nixon 1968, D'Souza 1972, Blakley 1961, Baccanari 1977, Poe 1979, Erickson 1973, Dann 1976, Joyner 1984]
- NADPH; further papers [Ratnam 1987, Reddy 1976, Burns 1989, Rancourt 1990, Baccanari 1984, Al-Rubeai 1986, Bachmann 1987, Haenggi 1974, Fan 1980, Gauldie 1973, Baumann 1975, Gupta 1977b, Smith 1979b, Johnson 1982, Kaufman 1966, Rood 1980, Delves 1993, Rao 2000, Gamarro 1995, Sirawaraporn 1997, Cinquina 2000, Tahar 2001, Blecher 1993, Nare 1997, Arrebola 1994]

References:
[Kraut 1987] Kraut, J.; Matthews, D.A. Dihydrofolate reductase (1987), Biol. Macromol. and Assem. (Junak, F. , McPherson, eds. ), 3, 1-71.
[Freisheim 1984] Freisheim, J.H.; Matthews, D.A. The comparative biochemistry of dihydrofolate reductase (1984), Folate Antagonists Ther. Agents (Sirotnak, F. M. , ed. ), 1, 69-131.
[Hamlin 1990] Hamlin, J.L.; Ma, C. The mammalian dihydrofolate reductase locus (1990), Biochim. Biophys. Acta, 1087, 107-125.
[Roth 1983] Roth, B.; Bliss, E.; Beddell, C.R. Inhibitors of dihydrofolate reductase (1983), Top. Mol. Struct. Biol., 3, 363-393.
[Baker 1969] Baker, B.R. Tissue-specific irreversible inhibitors of dihydrofolic reductase (1969), Acc. Chem. Res., 2, 129-136.
[Morrison 1988] Morrison, J.F.; Stone, S.R. Mechanism of the reaction catalyzed by dihydrofolate reductase from Escherichia coli: pH and deuterium isotope effects with NADPH as the variable substrate (1988), Biochemistry, 27, 5499-5506.
[Frieden 1990] Frieden, C. Refolding of Escherichia coli dihydrofolate reductase: sequential formation of substrate binding sites (1990), Proc. Natl. Acad. Sci. USA, 87, 4413-4416.
[Dann 1972] Dann, J.G.; Harding, N.G.L.; Newbold, P.C.H.; Whiteley, J.M. Single-step purification of dihydrofolate reductases on pteridine matrices (1972), Biochem. J., 127, 28P-29P.
[Roth 1986] Roth, B. Design of dihydrofolate reductase inhibitors from X-ray crystal structures (1986), Fed. Proc., 45, 2765-2772.
[Reyes 1986] Reyes, P.; Rathod, P.K. Dihydrofolate reductase: a coupled radiometric assay (1986), Methods Enzymol., 122, 360-367.
[Then 1979] Then, R.L. Purification of guanosine triphosphate cyclohydrolase I and dihydrofolate reductase on a dihydrofolate-Sepharose affinity column (1979), Anal. Biochem., 100, 122-128.
[Pastore 1974] Pastore, E.J.; Plante, L.T.; Kisliuk, R.L. Pteroyllysine-agarose in the purification of dihydrofolate reductase (1974), Methods Enzymol., 34, 281-288.
[Huennekens 1976] Huennekens, F.M.; Vitols, K.S.; Whiteley, J.M.; Neef, V.G. Dihydrofolate reductase (1976), Methods Cancer Res., 13, 199-225.
[Thibault 1989] Thibault, V.; Koen, M.J.; Gready, J.E. Enzymic properties of a new mechanism-based substrate for dihydrofolate reductase (1989), Biochemistry, 28, 6042-6049.
[Stone 1988] Stone, S.R.; Morrison, J.F. Dihydrofolate reductase from Escherichia coli: the kinetic mechanism with NADPH and reduced acetylpyridine adenine dinucleotide phosphate as substrates (1988), Biochemistry, 27, 5493-5499.
[Gundersen 1972] Gundersen, L.E.; Dunlap, R.B.; Harding, N.G.L.; Freisheim, J.H.; Otting, F.; Huennekens, F.M. Dihydrofolate reductase from amethopterin-resistant Lactobacillus casei (1972), Biochemistry, 11, 1018-1023.
[Poe 1972] Poe, M.; Greenfield, N.J.; Hirshfield, J.M.; Williams, M.N.; Hoogsteen, K. Dihydrofolate reductase. Purification and characterization of the enzyme from an amethopterin-resistant mutant of Escherichia coli (1972), Biochemistry, 11, 1023-1030.
[Gutteridge 1969] Gutteridge, W.E.; McCormack, J.J.; Jaffee, J.J. Presence and properties of dihydrofolate reductases within the genus Crithidia (1969), Biochim. Biophys. Acta, 178, 453-458.
[Oe 1983] Oe, H.; Kohashi, M.; Iwai, K. The occurence and properties of pteridine reductase: dihydrofolate reductase in Crithidia fasciculata (1983), Agric. Biol. Chem., 47, 251-258.
[Ferone 1980] Ferone, R.; Roland, S. Dihydrofolate reductase: thymidylate synthase, a bifunctional polypeptide from Crithidia fasciculata (1980), Proc. Natl. Acad. Sci. USA, 77, 5802-5806.
[Iwai 1981] Iwai, K.; Kohashi, M.; Oe, H. Purification and properties of dihydrofolate reductase from Crithidia fasciculata (1981), Agric. Biol. Chem., 45, 113-120.
[Sirotnak 1971] Sirotnak, F.M.; Salser, J.S. Dihydrofolate reductase from Diplococcus pneumoniae. Purification, amino acid composition, and N-terminal amino acid analysis (1971), Arch. Biochem. Biophys., 145, 268-275.
[Nixon 1968] Nixon, P.F.; Blakley, R.J. Dihydrofolate reductase of Streptococcus faecium. II. Purification and some properties of two dihydrofolate reductases from the amethopterin-resistant mutant Streptococcus faecium var. durans strain A (1968), J. Biol. Chem., 243, 4722-4731.
[D'Souza 1972] D'Souza, L.; Warwick, P.E.; Freisheim, J.H. Purification and properties of dihydrofolate reductase from an amethopterin-resistant strain of Streptococcus faecium (1972), Biochemistry, 11, 1528-1534.
[Blakley 1961] Blakley, R.L.; McDougall, B.M. Dihydrofolic reductase from Streptococcus faecalis R (1961), J. Biol. Chem., 236, 1163-1167.
[Baccanari 1977] Baccanari, D.P.; Averett, D.; Briggs, C.; Burchall, J. Escherichia coli dihydrofolate reductase: isolation and characterization of two isozymes (1977), Biochemistry, 16, 3566-3572.
[Poe 1979] Poe, M.; Breeze, A.S.; Wu, J.K.; Short, C.R.; Hoogsteen, K. Dihydrofolate reductase from trimethoprim-resistant Escherichia coli MB 3746 and MB 3747. Purification, amino acid composition, and some kinetic properties (1979), J. Biol. Chem., 254, 1799-1805.
[Erickson 1973] Erickson, J.S.; Mathews, C.K. Dihydrofolate reductases of Escherichia coli and bacteriophage Tr. A spectrofluorometric study (1973), Biochemistry, 12, 372-380.
[Dann 1976] Dann, J.G.; Ostler, G.; Bjur, R.A.; King, R.W.; Scudder, P.; Turner, P.C.; Roberts, G.C.K.; Burgen, A.S.V.; Harding, N.G.L. Large-scale purification and characterization of dihydrofolate reductase from a methotrexate-resistant strain of Lactobacillus casei (1976), Biochem. J., 157, 559-571.
[Joyner 1984] Joyner, S.S.; Fling, M.E.; Stone, D.; Baccanari, D.P. Characterization of an R-plasmid dihydrofolate reductase with a monomeric structure (1984), J. Biol. Chem., 259, 5851-5856.
[Ratnam 1987] Ratnam, S.; Delcamp, T.J.; Hynes, J.B.; Freisheim, J.H. Purification and characterization of dihydrofolate reductase from soybean seedlings (1987), Arch. Biochem. Biophys., 255, 279-289.
[Reddy 1976] Reddy, V.A.; Rao, N.A. Dihydrofolate reductase from soybean seedlings. Characterization of the enzyme purified by affinity chromatography (1976), Arch. Biochem. Biophys., 174, 675-683.
[Nagelschmidt 1972] Nagelschmidt, M.; Jaenicke, L. Dihydrofolate reductase from bakers yeast. Purification and properties (1972), Hoppe-Seyler's Z. Physiol. Chem., 353, 773-781.
[Burns 1989] Burns, J.L.; Lien, D.M.; Hedin, L.A. Isolation and characterization of dihydrofolate reductase from trimethoprim-susceptible and trimethoprim-resistant Pseudomonas cepacia (1989), Antimicrob. Agents Chemother., 33, 1247-1251.
[Rancourt 1990] Rancourt, S.L.; Walker, V.K. The purification of dihydrofolate reductase from Drosophila melanogaster (1990), Biochim. Biophys. Acta, 1039, 261-268.
[Baccanari 1984] Baccanari, D.P.; Tansik, R.L.; Paterson, S.J.; Stone, D. Characterization and amino acid sequence of Neisseria gonorrhoeae dihydrofolate reductase (1984), J. Biol. Chem., 259, 12291-12298.
[Al-Rubeai 1986] Al-Rubeai, M.; Dale, J.W. Purification and characterization of dihydrofolate reductase from Mycobacterium phlei (1986), Biochem. J., 235, 301-303.
[Meek 1985] Meek, T.D.; Garvey, E.P.; Santi, D.V. Purification and characterization of the bifunctional thymidylate synthetase-dihydrofolate reductase from methotrexate-resistant Leishmania tropica (1985), Biochemistry, 24, 678-686.
[Bachmann 1987] Bachmann, B.; Follmann, H. Deoxyribonucleotide biosynthesis in green algae: characterization of thymidylate synthase-dihydrofolate reductase in Scenedesmus obliquus (1987), Arch. Biochem. Biophys., 256, 244-252.
[Haenggi 1974] Haenggi, U.J.; Littlefield, J.W. Isolation and characterization of the multiple forms of dihydrofolate reductase from methotrexate-resistant hamster cells (1974), J. Biol. Chem., 249, 1390-1397.
[Stanley 1971] Stanley, B.G.; Neal, G.E.; Williams, D.C. Dihydrofolic reductase (5,6,7,8-tetrahydrofolate:NADP oxidoreductase, EC 1.5.1.3) (1971), Methods Enzymol., 18B, 775-779.
[Jarabak 1971] Jarabak, J.; Bachur, N.R. A soluble dihydrofolate reductase from human placenta: purification and properties (1971), Arch. Biochem. Biophys., 142, 417-425.
[Fan 1980] Fan, C.C.; Vitols, K.S.; Huennekens, F.M. Inhibition of dihydrofolate reductase by methotrexate: a new look at an old problem (1980), Adv. Enzyme Regul., 18, 41-52.
[Gauldie 1973] Gauldie, J.; Marshall, L.; Hillcoat, B.L. Purification and properties of dihydrofolate reductase from cultured mammalian cells (1973), Biochem. J., 133, 349-356.
[Nakamura 1972] Nakamura, H.; Littlefield, J.W. Purification, properties, and synthesis of dihydrofolate reductase from wild type and methotrexate-resistant hamster cells (1972), J. Biol. Chem., 247, 179-187.
[Baumann 1975] Baumann, H.; Wilson, K.L. Dihydrofolate reductase from bovine liver. Enzymatic and structural properties (1975), Eur. J. Biochem., 60, 9-15.
[Gupta 1977b] Gupta, S.V.; Greenfield, N.J.; Poe, M.; Makulu, D.R.; Williams, M.N.; Moroson, B.A.; Bertino, J.R. Dihydrofolate reductase from a resistant subline of the L1210 lymphoma. Purification by affinity chromatography and ultraviolet difference spectrophotometric and circular dichroic studies (1977), Biochemistry, 16, 3073-3079.
[Smith 1979b] Smith, S.L.; Patrick, P.; Stone, D.; Phillips, A.W.; Burchall, J.J. Porcine liver dihydrofolate reductase. Purification, properties, and amino acid sequence (1979), J. Biol. Chem., 254, 11475-11484.
[Morandi 1981] Morandi, C.; Attardi, G. Isolation and characterization of dihydrofolic acid reductase from methotrexate-sensitive and -resistant human cell lines (1981), J. Biol. Chem., 256, 10169-10175.
[Johnson 1982] Johnson, S.J.; Gupta, S.V.; Stevenson, K.J.; Freisheim, J.H. Purification and characterization of dihydrofolate reductase from Walker 256 carcinosarcoma (1982), Can. J. Biochem., 60, 1132-1142.
[Kaufman 1966] Kaufman, B.T.; Gardiner, R.C. Studies on dihydrofolic reductase. I. Purification and properties of dihydrofolic reductase from chicken liver (1966), J. Biol. Chem., 241, 1319-1328.
[Kaufman 1976] Kaufman, B.T.; Kemerer, V.F. Purification and characterization of beef liver dihydrofolate reductase (1976), Arch. Biochem. Biophys., 172, 289-300.
[Rood 1980] Rood, J.I.; Laird, A.J.; Williams, J.W. Cloning of the Escherichia coli K-12 dihydrofolate reductase gene following mu-mediated transposition (1980), Gene, 8, 255-265.
[Fan 1997] Fan, Y.X.; Wang, B.; Jing, G.Z. Soluble expression in Escherichia coli, one-step purification, and characterization of Chinese hamster dihydrofolate reductase (1997), Protein Expr. Purif., 9, 246-252.
[Delves 1993] Delves, C.J.; Ballantine, S.P.; Tansik, R.L.; Baccanari, D.P.; Stammers, D.K. Refolding of recombinant Pneumocystis carinii dihydrofolate reductase and characterization of the enzyme (1993), Protein Expr. Purif., 4, 16-23.
[Rao 2000] Rao, K.N. Purification and characterization of dihydrofolate reductase from Lactobacillus leichmannii (2000), Indian J. Biochem. Biophys., 37, 121-129.
[Ortenberg 2000] Ortenberg, R.; Rozenblatt-Rosen, O.; Mevarech, M. The extremely halophilic archaeon Haloferax volcanii has two very different dihydrofolate reductases (2000), Mol. Microbiol., 35, 1493-1505.
[Gamarro 1995] Gamarro, F.; Yu, P.L.; Zhao, J.; Edman, U.; Greene, P.J.; Santi, D. Trypanosoma brucei dihydrofolate reductase-thymidylate synthase: gene isolation and expression and characterization of the enzyme (1995), Mol. Biochem. Parasitol., 72, 11-22.
[Shaw 1999] Shaw, D.; Odom, J.D.; Dunlap, R.B. High expression and steady-state kinetic characterization of methionine site-directed mutants of Escherichia coli methionyl- and selenomethionyl-dihydrofolate reductase (1999), Biochim. Biophys. Acta, 1429, 401-410.
[Sirawaraporn 1997] Sirawaraporn, W.; Yongkiettrakul, S.; Sirawaraporn, R.; Yuthavong, Y.; Santi, D.V. Plasmodium falciparum: asparagine mutant at residue 108 of dihydrofolate reductase is an optimal antifolate-resistant single mutant (1997), Exp. Parasitol., 87, 245-252.
[Cinquina 2000] Cinquina, C.C.; Grogan, E.; Sun, R.; Lin, S.F.; Beardsley, G.P.; Miller, G. Dihydrofolate reductase from Kaposi's sarcoma-associated herpesvirus (2000), Virology, 268, 201-217.
[Tahar 2001] Tahar, R.; de Pecoulas, P.E.; Basco, L.K.; Chiadmi, M.; Mazabraud, A. Kinetic properties of dihydrofolate reductase from wild-type and mutant Plasmodium vivax expressed in Escherichia coli (2001), Mol. Biochem. Parasitol., 113, 241-249.
[Cella 1993] Cella, R.; Parisi, B. Dihydrofolate reductase and thymidylate synthase in plants: An open problem (1993), Physiol. Plant., 88, 509-521.
[Blecher 1993] Blecher, O.; Goldman, S.; Mevarech, M. High expression in Escherichia coli of the gene coding for dihydrofolate reductase of the extremely halophilic archaebacterium Haloferax volcanii. Reconstitution of the active enzyme and mutation studies (1993), Eur. J. Biochem., 216, 199-203.
[Walker 2000] Walker, V.K.; Tyshenko, M.G.; Kuiper, M.J.; Dargar, R.V.; Yuhas, D.A.; Cruickshank, P.A.; Chaguturu, R. Tobacco budworm dihydrofolate reductase is a promising target for insecticide discovery (2000), Eur. J. Biochem., 267, 394-402.
[Nare 1997] Nare, B.; Hardy, L.W.; Beverley, S.M. The roles of pteridine reductase 1 and dihydrofolate reductase-thymidylate synthase in pteridine metabolism in the protozoan parasite Leishmania major (1997), J. Biol. Chem., 272, 13883-13891.
[Arrebola 1994] Arrebola, R.; Olmo, A.; Reche, P.; Garvey, E.P.; Santi, D.V.; Ruiz-Perez, L.M.; Gonzalez-Pacanowska, D. Isolation and characterization of a mutant dihydrofolate reductase-thymidylate synthase from methotrexate-resistant Leishmania cells (1994), J. Biol. Chem., 269, 10590-10596.
[Wilquet 1998] Wilquet, V.; Gaspar, J.A.; van de Lande, M.; van de Casteele, M.; Legrain, C.; Meiering, E.M.; Glansdorff, N. Purification and characterization of recombinant Thermotoga maritima dihydrofolate reductase (1998), Eur. J. Biochem., 255, 628-637.
[Chitnumsub 2004] Chitnumsub, P.; Yuvaniyama, J.; Vanichtanankul, J.; Kamchonwongpaisan, S.; Walkinshaw, M.D.; Yuthavong, Y. Characterization, crystallization and preliminary X-ray analysis of bifunctional dihydrofolate reductase-thymidylate synthase from Plasmodium falciparum (2004), Acta Crystallogr. Sect. D, 60, 780-783.
[Schnell 2004] Schnell, J.R.; Dyson, H.J.; Wright, P.E. Structure, dynamics, and catalytic function of dihydrofolate reductase (2004), Annu. Rev. Biophys. Biomol. Struct., 33, 119-140.
[Maglia 2003] Maglia, G.; Javed, M.H.; Allemann, R.K. Hydride transfer during catalysis by dihydrofolate reductase from Thermotoga maritima (2003), Biochem. J., 374, 529-535.
[Zolli-Juran 2003] Zolli-Juran, M.; Cechetto, J.D.; Hartlen, R.; Daigle, D.M.; Brown, E.D. High throughput screening identifies novel inhibitors of Escherichia coli dihydrofolate reductase that are competitive with dihydrofolate (2003), Bioorg. Med. Chem. Lett., 13, 2493-2496.
[White 2004] White, E.L.; Ross, L.J.; Cunningham, A.; Escuyer, V. Cloning, expression, and characterization of Mycobacterium tuberculosis dihydrofolate reductase (2004), FEMS Microbiol. Lett., 232, 101-105.
[Xu 2003] Xu, Y.; Feller, G.; Gerday, C.; Glansdorff, N. Moritella cold-active dihydrofolate reductase: are there natural limits to optimization of catalytic efficiency at low temperature? (2003), J. Bacteriol., 185, 5519-5526.
[Giladi 2003] Giladi, M.; Altman-Price, N.; Levin, I.; Levy, L.; Mevarech, M. FolM, a new chromosomally encoded dihydrofolate reductase in Escherichia coli (2003), J. Bacteriol., 185, 7015-7018.
[Atreya 2004] Atreya, C.E.; Anderson, K.S. Kinetic characterization of bifunctional thymidylate synthase-dihydrofolate reductase (TS-DHFR) from Cryptosporidium hominis: a paradigm shift for ts activity and channeling behavior (2004), J. Biol. Chem., 279, 18314-18322.
[Shrimpton 2003] Shrimpton, P.; Mullaney, A.; Allemann, R.K. Functional role for Tyr 31 in the catalytic cycle of chicken dihydrofolate reductase (2003), Proteins, 51, 216-223.
[Sekiguchi 2005] Sekiguchi, J.; Tharavichitkul, P.; Miyoshi-Akiyama, T.; Chupia, V.; Fujino, T.; Araake, M.; Irie, A.; Morita, K.; Kuratsuji, T.; Kirikae, T. Cloning and characterization of a novel trimethoprim-resistant dihydrofolate reductase from a nosocomial isolate of Staphylococcus aureus CM.S2 (IMCJ1454) (2005), Antimicrob. Agents Chemother., 49, 3948-3951.
[Kim 2005] Kim, H.S.; Damo, S.M.; Lee, S.Y.; Wemmer, D.; Klinman, J.P. Structure and hydride transfer mechanism of a moderate thermophilic dihydrofolate reductase from Bacillus stearothermophilus and comparison to its mesophilic and hyperthermophilic homologues (2005), Biochemistry, 44, 11428-11439.
[Navarro-Peran 2005] Navarro-Peran, E.; Cabezas-Herrera, J.; Hiner, A.N.; Sadunishvili, T.; Garcia-Canovas, F.; Rodriguez-Lopez, J.N. Kinetics of the inhibition of bovine liver dihydrofolate reductase by tea catechins: origin of slow-binding inhibition and pH studies (2005), Biochemistry, 44, 7512-7525.
[Affleck 2006] Affleck, J.G.; Al-Batayneh, K.M.; Neumann, K.; Cole, S.P.; Walker, V.K. Drosophila dihydrofolate reductase mutations confer antifolate resistance to mammalian cells (2006), Eur. J. Pharmacol., 529, 71-78.
[Redecke 2007] Redecke, L.; Brehm, M.A.; Bredehorst, R. Cloning and characterization of dihydrofolate reductase from a facultative alkaliphilic and halotolerant bacillus strain (2007), Extremophiles, 11, 75-83.
[Ohmae 2005] Ohmae, E.; Fukumizu, Y.; Iwakura, M.; Gekko, K. Effects of mutation at methionine-42 of Escherichia coli dihydrofolate reductase on stability and function: implication of hydrophobic interactions (2005), J. Biochem., 137, 643-652.
[Iwakura 2006] Iwakura, M.; Maki, K.; Takahashi, H.; Takenawa, T.; Yokota, A.; Katayanagi, K.; Kamiyama, T.; Gekko, K. Evolutional design of a hyperactive cysteine- and methionine-free mutant of Escherichia coli dihydrofolate reductase (2006), J. Biol. Chem., 281, 13234-13246.
[Japrung 2005] Japrung, D.; Chusacultanachai, S.; Yuvaniyama, J.; Wilairat, P.; Yuthavong, Y. A simple dual selection for functionally active mutants of Plasmodium falciparum dihydrofolate reductase with improved solubility (2005), Protein Eng. Des. Sel., 18, 457-464.
[Cody 2005b] Cody, V.; Chisum, K.; Pope, C.; Queener, S.F. Purification and characterization of human-derived Pneumocystis jirovecii dihydrofolate reductase expressed in Sf21 insect cells and in Escherichia coli (2005), Protein Expr. Purif., 40, 417-423.
[Fossati 2008] Fossati, E.; Volpato, J.P.; Poulin, L.; Guerrero, V.; Dugas, D.A.; Pelletier, J.N. 2-tier bacterial and in vitro selection of active and methotrexate-resistant variants of human dihydrofolate reductase (2008), J. Biomol. Screen., 13, 504-514.
[Divya 2007] Divya, N.; Grifith, E.; Narayana, N. Structure of the Q67H mutant of R67 dihydrofolate reductase-NADP+ complex reveals a novel cofactor binding mode (2007), Protein Sci., 16, 1063-1068.
[Gangjee 2009a] Gangjee, A.; Li, W.; Lin, L.; Zeng, Y.; Ihnat, M.; Warnke, L.A.; Green, D.W.; Cody, V.; Pace, J.; Queener, S.F. Design, synthesis, and X-ray crystal structures of 2,4-diaminofuro[2,3-d]pyrimidines as multireceptor tyrosine kinase and dihydrofolate reductase inhibitors (2009), Bioorg. Med. Chem., 17, 7324-7336.
[Adane 2009] Adane, L.; Patel, D.S.; Bharatam, P.V. Shape- and chemical feature-based 3D-pharmacophore model generation and virtual screening: identification of potential leads for P. falciparum DHFR enzyme inhibition (2009), Chem. Biol. Drug Des., 75, 115-126.
[Adane 2008] Adane, L.; Bharatam, P.V. Modelling and informatics in the analysis of P. falciparum DHFR enzyme inhibitors (2008), Curr. Med. Chem., 15, 1552-1569.
[Banjanac 2009] Banjanac, M.; Tatic, I.; Ivezic, Z.; Tomic, S.; Dumic, J. Pyrimido-pyrimidines: A novel class of dihydrofolate reductase inhibitors (2009), Food Technol. Biotechnol., 47, 236-245.
[Chazarra 2010] Chazarra, S.; Aznar-Cervantes, S.; Sanchez-del-Campo, L.; Cabezas-Herrera, J.; Xiaofeng, W.; Cenis, J.L.; Rodriguez-Lopez, J.N. Purification and kinetic properties of human recombinant dihydrofolate reductase produced in Bombyx mori chrysalides (2010), Appl. Biochem. Biotechnol., 162, 1834-1846.
[Lee 2010] Lee, J.; Yennawar, N.H.; Gam, J.; Benkovic, S.J. Kinetic and structural characterization of dihydrofolate reductase from Streptococcus pneumoniae (2010), Biochemistry, 49, 195-206.
[Gangjee 2010] Gangjee, A.; Jain, H.D.; Phan, J.; Guo, X.; Queener, S.F.; Kisliuk, R.L. 2,4-Diamino-5-methyl-6-substituted arylthio-furo[2,3-d]pyrimidines as novel classical and nonclassical antifolates as potential dual thymidylate synthase and dihydrofolate reductase inhibitors (2010), Bioorg. Med. Chem., 18, 953-961.
[Kao 2010] Kao, T.T.; Tu, H.C.; Chang, W.N.; Chen, B.H.; Shi, Y.Y.; Chang, T.C.; Fu, T.F. Grape seed extract inhibits the growth and pathogenicity of Staphylococcus aureus by interfering with dihydrofolate reductase activity and folate-mediated one-carbon metabolism (2010), Int. J. Food Microbiol., 141, 17-27.
[Murakami 2010] Murakami, C.; Ohmae, E.; Tate, S.; Gekko, K.; Nakasone, K.; Kato, C. Cloning and characterization of dihydrofolate reductases from deep-sea bacteria (2010), J. Biochem., 147, 591-599.
[Czekster 2011] Czekster, C.M.; Vandemeulebroucke, A.; Blanchard, J.S. Kinetic and chemical mechanism of the dihydrofolate reductase from Mycobacterium tuberculosis (2011), Biochemistry, 50, 367-375.
[Cody 2015] Cody, V.; Pace, J.; Namjoshi, O.; Gangjee, A. Structure-activity correlations for three pyrido[2,3-d]pyrimidine antifolates binding to human and Pneumocystis carinii dihydrofolate reductase (2015), Acta Crystallogr. Sect. F, 71, 799-803 .
[Serrao 2017] Serrao, V.; Romanello, L.; Cassago, A.; de Souza, J.; Cheleski, J.; DeMarco, R.; Brandao-Neto, J.; Pereira, H. Structure and kinetics assays of recombinant Schistosoma mansoni dihydrofolate reductase (2017), Acta Trop., 170, 190-196 .
[Cody 2013] Cody, V.; Pace, J.; Queener, S.; Adair, O.; Gangjee, A. Kinetic and structural analysis for potent antifolate inhibition of Pneumocystis jirovecii, Pneumocystis carinii, and human dihydrofolate reductases and their active-site variants (2013), Antimicrob. Agents Chemother., 57, 2669-2677 .
[Lamb 2014] Lamb, K.M.; Lombardo, M.N.; Alverson, J.; Priestley, N.D.; Wright, D.L.; Anderson, A.C. Crystal structures of Klebsiella pneumoniae dihydrofolate reductase bound to propargyl-linked antifolates reveal features for potency and selectivity (2014), Antimicrob. Agents Chemother., 58, 7484-7491 .
[Sharma 2013] Sharma, H.; Landau, M.; Vargo, M.; Spasov, K.; Anderson, K. First three-dimensional structure of Toxoplasma gondii thymidylate synthase-dihydrofolate reductase Insights for catalysis, interdomain interactions, and substrate channeling (2013), Biochemistry, 52, 7305-7317 .
[Bourne 2014] Bourne, C.; Wakeham, N.; Webb, N.; Nammalwar, B.; Bunce, R.; Berlin, K.; Barrow, W. The structure and competitive substrate inhibition of dihydrofolate reductase from Enterococcus faecalis reveal restrictions to cofactor docking (2014), Biochemistry, 53, 1228-1238 .
[Osorio 2013] Osorio, E.; Aguilera, C.; Naranjo, N.; Mari­n, M.; Muskus, C. Biochemical characterization of the bifunctional enzyme dihydrofolate reductase-thymidylate synthase from Leishmania (Viannia) and its evaluation as a drug target (2013), Biomedica, 33, 393-401 .
[Kumar 2014] Kumar, V.P.; Cisneros, J.A.; Frey, K.M.; Castellanos-Gonzalez, A.; Wang, Y.; Gangjee, A.; White, A.C.; Jorgensen, W.L.; Anderson, K.S. Structural studies provide clues for analog design of specific inhibitors of Cryptosporidium hominis thymidylate synthase-dihydrofolate reductase (2014), Bioorg. Med. Chem. Lett., 24, 4158-4161 .
[Srinivasan 2015a] Srinivasan, B.; Tonddast-Navaei, S.; Skolnick, J. Ligand binding studies, preliminary structure-activity relationship and detailed mechanistic characterization of 1-phenyl-6,6-dimethyl-1,3,5-triazine-2,4-diamine derivatives as inhibitors of Escherichia coli dihydrofolate reductase (2015), Eur. J. Med. Chem., 103, 600-614 .
[Srinivasan 2015b] Srinivasan, B.; Skolnick, J. Insights into the slow-onset tight-binding inhibition of Escherichia coli dihydrofolate reductase detailed mechanistic characterization of pyrrolo [3,2-f] quinazoline-1,3-diamine and its derivatives as novel tight-binding inhibitors (2015), FEBS J., 282, 1922-1938 .
[Hughes 2015] Hughes, L.; Carton, R.; Minguzzi, S.; McEntee, G.; Deinum, E.E.; OConnell, M.J.; Parle-McDermott, A. An active second dihydrofolate reductase enzyme is not a feature of rat and mouse, but they do have activity in their mitochondria (2015), FEBS Lett., 589, 1855-1862 .
[Gibson 2016] Gibson, M.W.; Dewar, S.; Ong, H.B.; Sienkiewicz, N.; Fairlamb, A.H. Trypanosoma brucei DHFR-TS revisited characterisation of a bifunctional and highly unstable recombinant dihydrofolate reductase-thymidylate synthase (2016), PLoS Negl. Trop. Dis., 10, e0004714 .
[Lim 2014] Lim, S.I.; Mizuta, Y.; Takasu, A.; Kim, Y.H.; Kwon, I. Site-specific bioconjugation of a murine dihydrofolate reductase enzyme by copper(I)-catalyzed azide-alkyne cycloaddition with retained activity (2014), PLoS ONE, 9, e98403 .
[Liu 2014] Liu, C.T.; Francis, K.; Layfield, J.P.; Huang, X.; Hammes-Schiffer, S.; Kohen, A.; Benkovic, S.J. Escherichia coli dihydrofolate reductase catalyzed proton and hydride transfers temporal order and the roles of Asp27 and Tyr100 (2014), Proc. Natl. Acad. Sci. USA, 111, 18231-18236 .
[Perez-Abraham 2016] Perez-Abraham, R.; Sanchez, K.; Alfonso, M.; Gubler, U.; Siekierka, J.; Goodey, N. Expression, purification and enzymatic characterization of Brugia malayi dihydrofolate reductase (2016), Protein Expr. Purif., 128, 81-85 .
[Wang 2016] Wang, N.; McCammon, J.A. Substrate channeling between the human dihydrofolate reductase and thymidylate synthase (2016), Protein Sci., 25, 79-86 .
[Burton 2018] Burton, M.; Abanobi, C.; Wang, K.; Ma, Y.; Rasche, M. Substrate specificity analysis of dihydrofolate/dihydromethanopterin reductase homologs in methylotrophic alpha-proteobacteria (2018), Front. Microbiol., 9, 2439 .